A compound

Properties:
* Formula: C18H25NO2
* Exact mass: 287.1885
* Mol weight: 287.40

Classification:
* Phytochemical compounds > Alkaloids > Alkaloids derived from lysine > Piperidine alkaloids

This compound is Isolobinine.
KEGG compound C10153

Cross-references:
* CAS: 530-12-1
* PubChem: 12339
* ChEBI: 6023
* KNApSAcK: C00002048
* NIKKAJI: J2.771.707A
